Organism: Ralstonia eutropha JMP134
Source: RegPrecise 3
Regulator type: Transcription factor
Size: 4 genes in 2 operons
Method: comparative genomics reconstruction; positions are relative to the first gene's start codon

Regulated operons:
Operon PF01966-COG1028
  Site: CAATAGTACA-(14)-TCTTGGGTCT at -176 (score 6.9)
  PF01966 (Reut_C6136): Metal-dependent phosphohydrolase, HD subdomain
  COG1028 (Reut_C6137): Dehydrogenases with different specificities (related to short-chain alcohol dehydrogenases)
Operon COG1917-COG2128
  Site: TCTTGGTACA-(14)-TCCTGGTGCT at -89 (score 10.3)
  COG1917 (Reut_C6134): Uncharacterized conserved protein, contains double-stranded beta-helix domain
  COG2128 (Reut_C6133): Uncharacterized conserved protein

Regulon: H16_B0275 regulon
Regulator family: GntR/MocR
Regulator locus tag: Reut_C6135
Regulog: H16_B0275 - Ralstonia
